Type: protein
Organism: Homo sapiens

Curated causal relations that act on it:
STUB1 (E3 ubiquitin-protein ligase CHIP) destabilizes [this protein] by polyubiquitination.
  Evidence (PMID 32162334; Homo sapiens, HEK-293 cell): Our results indicate that [this protein] is ubiquitinated by CHIP in a chaperone-dependent manner, resulting in its proteasomal degradation.

Regulated entity: NRK
Identifier: Q7Z2Y5
Protein name: Nik-related protein kinase